Pathway: tetrahydrofolate interconversion
Organism: Lacticaseibacillus paracasei (strain ATCC 334 / BCRC 17002 / CCUG 31169 / CIP 107868 / KCTC 3260 / NRRL B-441) (Lactobacillus paracasei)

Class: One-carbon metabolism

Member: Formate--tetrahydrofolate ligase, gene fhs (LSEI_1460), UniProt Q038Y4, EC 6.3.4.3
  (6S)-5,6,7,8-tetrahydrofolate + formate + ATP = (6R)-10-formyltetrahydrofolate + ADP + phosphate [RHEA:20221]
  Evidence for the pathway: by sequence model
Member: Bifunctional protein FolD, gene folD (LSEI_1639), UniProt Q038F9, EC 1.5.1.5, 3.5.4.9
  (6R)-5,10-methylene-5,6,7,8-tetrahydrofolate + NADP(+) = (6R)-5,10-methenyltetrahydrofolate + NADPH [RHEA:22812]
  (6R)-5,10-methenyltetrahydrofolate + H2O = (6R)-10-formyltetrahydrofolate + H(+) [RHEA:23700]
  Evidence for the pathway: by sequence model
Member: Serine hydroxymethyltransferase, gene glyA (LSEI_1158), UniProt Q03A26, EC 2.1.2.1
  (6R)-5,10-methylene-5,6,7,8-tetrahydrofolate + glycine + H2O = (6S)-5,6,7,8-tetrahydrofolate + L-serine [RHEA:15481]
  Cofactors: pyridoxal 5'-phosphate
  Location: Cytoplasm
  Function: Catalyzes the reversible interconversion of serine and glycine with tetrahydrofolate (THF) serving as the one-carbon carrier. This reaction serves as the major source of one-carbon groups required for the biosynthesis of purines, thymidylate, methionine, and other important biomolecules. Also exhibits THF-independent aldolase activity toward beta-hydroxyamino acids, producing glycine and aldehydes, via a retro-aldol mechanism.
  Evidence for the pathway: by sequence model
